AP1M2 (adaptor-related protein complex 1, mu 2 subunit)
Signalling relations curated in SPIKE. Organism: Homo sapiens.

Interacts with: AP2B1 (IP) [PMID 16189514]; AP1G1 (IP) [PMID 16189514]; AP1M1 (IP) [PMID 16189514]; GAK (IP) [PMID 16189514]; PVR (IP) [PMID 16189514]; AP1S1 (IP) [PMID 16189514]; NDRG1 (Y2H) [PMID 17145710]; TGOLN2 (IP) [PMID 16189514]